Reaction catalysed:
- methanophenazine + H2 = dihydromethanophenazine
Rhea reactions: methanophenazine + H2 = dihydromethanophenazine (RHEA:24436)
Cofactors recorded on its proteins: Ni(2+) (2), Fe cation (2), heme b (2), [4Fe-4S] cluster (2), [3Fe-4S] cluster (2)

Swiss-Prot proteins (6 in 1 organisms):
- Methanosarcina mazei (strain ATCC BAA-159 / DSM 3647 / Goe1 / Go1 / JCM 11833 / OCM 88) (Methanosarcina frisia): vhoA (Q50249), vhoC (Q50250), vhoG (Q50248), vhtA (F1SVF8), vhtC (Q50227), vhtG (Q50225)

This is EC 1.12.98.3, Methanosarcina-phenazine hydrogenase.
Other names: methanophenazine hydrogenase; methylviologen-reducing hydrogenase
Class: Oxidoreductases (EC 1.-.-.-) > Acting on hydrogen as donors (EC 1.12.-.-) > With other, known, acceptors (EC 1.12.98.-)
Comments:
- The enzyme from some sources contains selenocysteine.
